Curated chemical-gene interactions, Comparative Toxicogenomics Database
Organism: Bos taurus

The compound results in increased expression of mRNA:
- BAD, BAX, BCL2L1, CASP9, HSPA1A (PMID 36387888)
- CAT, GPX1, GPX4, SOD2 (PMID 35065199)
- DNMT1, DNMT3A, TDG, TET2 (PMID 38033863)
- MIR155, MIR21, MIR29A (PMID 33285269)
- SMAD1, SMAD4, SMAD5 (PMID 37724935)
- AMHR2 (PMID 34344364)
- GJA4 (PMID 33672423)
- SOD1 (PMID 35052481)

The compound results in decreased expression of mRNA:
- CAT, GPX1, GPX4, SOD2 (PMID 35052481)
- MIR10B, MIR34C (PMID 33285269)
- AMH (PMID 34344364)

The compound results in decreased expression of protein:
- CAT, GPX1, SOD2 (PMID 35052481)
- DNMT1, DNMT3A (PMID 38033863)
- AMH (PMID 34344364)
- BCL2 (PMID 37004947)

The compound results in increased expression of protein:
- CAT, SOD1 (PMID 35065199)
- AMHR2 (PMID 34344364)
- BAX (PMID 37004947)
- GJA4 (PMID 33672423)
- TET2 (PMID 38033863)
- XIAP (PMID 25663485)

The compound results in increased activity of protein:
- CASP9 (PMID 36387888)
- TH (PMID 15486222)

The compound binds to protein:
- ALB (PMID 17384489)

The compound affects the localization of protein:
- GPX4 (PMID 35052481)

The compound results in increased phosphorylation of protein:
- NOS3 (PMID 25663485)

The compound affects the expression of mRNA:
- TET1 (PMID 38033863)

Interactions in context:
- [AMH protein co-treated with the compound] results in decreased expression of and results in decreased phosphorylation of SMAD1 protein (PMID 37724935)
- [AMH protein co-treated with the compound] results in increased expression of SMAD1 mRNA (PMID 37724935)
- [AMH protein co-treated with the compound] results in increased expression of SMAD4 mRNA (PMID 37724935)
- the compound inhibits the reaction [NOS3 protein binds to CAV1 protein] (PMID 25663485)
- the compound promotes the reaction [XIAP protein binds to CAV1 protein] (PMID 25663485)
- the compound affects the reaction [MIR21 affects the expression of DNMT1 protein] (PMID 38033863)
- MIR21 affects the reaction [the compound results in increased expression of DNMT1 mRNA] (PMID 38033863)
- the compound affects the reaction [MIR21 affects the expression of DNMT3A protein] (PMID 38033863)
- the compound inhibits the reaction [gamma-Aminobutyric Acid results in increased activity of GABRB1 protein] (PMID 11676023)
- MIR21 affects the reaction [the compound affects the expression of TET1 mRNA] (PMID 38033863)
- the compound results in decreased expression of and results in decreased phosphorylation of SMAD1 protein (PMID 37724935)
- 4-(6-bromo-1,3-benzodioxol-5-yl)-3a,4,5,9b-3H-cyclopenta(c)quinoline inhibits the reaction [the compound results in increased expression of XIAP protein] (PMID 25663485)

Effects on cell and tissue processes:
- 4-(6-bromo-1,3-benzodioxol-5-yl)-3a,4,5,9b-3H-cyclopenta(c)quinoline inhibits the reaction [the compound results in increased angiogenesis], in Endothelial Cells, Cells, Cultured (PMID 25663485)
- the compound results in increased angiogenesis, in Endothelial Cells, Cells, Cultured (PMID 25663485)
- CAV1 protein affects the reaction [the compound results in increased angiogenesis], in Endothelial Cells, Cells, Cultured (PMID 25663485)
- XIAP protein affects the reaction [the compound results in increased angiogenesis], in Endothelial Cells, Cells, Cultured (PMID 25663485)
- the compound results in increased apoptotic process, in Granulosa Cells, Cells, Cultured (PMID 37004947)
- the compound results in increased apoptotic process, in Embryo, Mammalian (PMID 34344364)
- the compound results in increased apoptotic process, in Granulosa Cells (PMID 36387888)
- [the compound affects embryo development] which results in decreased blastocyst development, in Embryo, Mammalian (PMID 33672423)
- the compound results in decreased blastocyst development, in Oocytes (PMID 34344364)
- the compound results in decreased blastocyst formation, in Blastocyst (PMID 27384909)
- Fulvestrant inhibits the reaction [the compound results in decreased blastocyst formation], in Blastocyst (PMID 27384909)
- the compound affects C-5 methylation of cytosine, in Granulosa Cells (PMID 38033863)
- [the compound affects C-5 methylation of cytosine] which results in decreased abundance of 5-Methylcytosine, in Granulosa Cells (PMID 38033863)
- MIR21 affects the reaction [[the compound affects C-5 methylation of cytosine] which results in decreased abundance of 5-Methylcytosine], in Granulosa Cells (PMID 38033863)
- 4-(6-bromo-1,3-benzodioxol-5-yl)-3a,4,5,9b-3H-cyclopenta(c)quinoline inhibits the reaction [the compound results in increased cell migration], in Endothelial Cells, Cells, Cultured (PMID 25663485)
- the compound results in increased cell migration, in Endothelial Cells, Cells, Cultured (PMID 25663485)
- CAV1 protein affects the reaction [the compound results in increased cell migration], in Endothelial Cells, Cells, Cultured (PMID 25663485)
- XIAP protein affects the reaction [the compound results in increased cell migration], in Endothelial Cells, Cells, Cultured (PMID 25663485)
- 4-(6-bromo-1,3-benzodioxol-5-yl)-3a,4,5,9b-3H-cyclopenta(c)quinoline inhibits the reaction [the compound results in increased cell population proliferation], in Endothelial Cells, Cells, Cultured (PMID 25663485)
- the compound results in increased cell population proliferation, in Endothelial Cells, Cells, Cultured (PMID 25663485)
- CAV1 protein affects the reaction [the compound results in increased cell population proliferation], in Endothelial Cells, Cells, Cultured (PMID 25663485)
- XIAP protein affects the reaction [the compound results in increased cell population proliferation], in Endothelial Cells, Cells, Cultured (PMID 25663485)
- the compound results in decreased cellular metabolic process, in Cumulus Cells (PMID 33672423)
- the compound results in decreased cellular metabolic process, in Granulosa Cells, Cells, Cultured (PMID 35065199, 37004947)
- the compound results in decreased cellular metabolic process, in Granulosa Cells (PMID 36387888)
- the compound results in decreased cumulus cell differentiation, in Cumulus Cells (PMID 38033863)
- the compound results in increased detection of oxidative stress, in Granulosa Cells, Cells, Cultured, Intracellular Space (PMID 35065199)
- [the compound results in increased detection of oxidative stress] which results in increased abundance of Reactive Oxygen Species, in Granulosa Cells, Cells, Cultured, Intracellular Space (PMID 35065199)
- the compound affects embryo development, in Embryo, Mammalian (PMID 33672423)
- the compound results in decreased embryo development, in Embryo, Mammalian (PMID 34344364)
- the compound results in decreased embryonic cleavage, in Oocytes (PMID 34344364)
- the compound results in increased glucose catabolic process, in Blastocyst (PMID 27384909)
- Fulvestrant inhibits the reaction [the compound results in increased glucose catabolic process], in Blastocyst (PMID 27384909)
- the compound results in increased necrotic cell death, in Granulosa Cells, Cells, Cultured (PMID 37004947)
- the compound results in increased necrotic cell death, in Granulosa Cells (PMID 36387888)
- 4-(6-bromo-1,3-benzodioxol-5-yl)-3a,4,5,9b-3H-cyclopenta(c)quinoline inhibits the reaction [the compound results in increased nitric oxide biosynthetic process], in Endothelial Cells, Cells, Cultured (PMID 25663485)
- the compound results in increased nitric oxide biosynthetic process, in Endothelial Cells, Cells, Cultured (PMID 25663485)
- CAV1 protein affects the reaction [the compound results in increased nitric oxide biosynthetic process], in Endothelial Cells, Cells, Cultured (PMID 25663485)
- XIAP protein affects the reaction [the compound results in increased nitric oxide biosynthetic process], in Endothelial Cells, Cells, Cultured (PMID 25663485)
- the compound results in decreased oocyte maturation, in Oocytes (PMID 34344364)
- the compound results in increased positive regulation of apoptotic process, in Blastocyst, Cells, Cultured (PMID 26686065)
- the compound results in decreased positive regulation of embryonic development, in Blastocyst, Cells, Cultured (PMID 26686065)
- the compound affects primary sex determination, in Blastocyst, Cells, Cultured (PMID 26686065)
- the compound affects reactive oxygen species metabolic process, in Granulosa Cells, Cells, Cultured, Intracellular Space (PMID 35065199)
- the compound affects reactive oxygen species metabolic process, in Oocytes (PMID 35052481)
- [the compound affects reactive oxygen species metabolic process] which results in increased abundance of Reactive Oxygen Species, in Granulosa Cells, Cells, Cultured, Intracellular Space (PMID 35065199)
- [the compound affects reactive oxygen species metabolic process] which results in increased abundance of Reactive Oxygen Species, in Oocytes (PMID 35052481)
- the compound results in decreased sperm motility, in Spermatozoa (PMID 35052481)

Compound: bisphenol A (MeSH C006780)
